Organism: Homo sapiens
Source: DIANA-TarBase

Experimentally supported targets (369):
FLNC, ZNF106, GOLGA5, ZFYVE26, PPP4R2, HIPK3, TCF7L2, GPBP1L1, CALCRL, MAP2K2, MTMR10, CTSB, SKP2, RAB8B, SEPTIN11, FOXC2, PTPN22, XPO6, HHEX, MAPK12, SPATA20, IPO5, TBC1D8, PRKDC, MCC,
AP3S1, ECE1, POLR2A, RNF168, IPMK, PECAM1, ETS1, SP4, RECK, HEG1, ZFX, EMP1, ZC3H11A, ARAP3, NONO, PTP4A2, PTPRK, TGFBR1, AFG3L2, DCHS1, B4GAT1, NAA50, CRTAP, ATRN, HIP1R,
MAP3K11, ELAPOR2, RAB5IF, CNN3, CACNA1A, FAM114A2, MZT1, STAM2, FGFR1OP2, SLC5A3, DNAJA2, PTDSS1, NELFE, HADHA, SLC38A2, HNRNPA3, RNF169, PDE4D, ITPRID2, NOL11, PHGDH, PSMB5, HIPK1, ELF1, LAMC1,
CHD3, PABPC1, SPECC1, AXL, TP53BP1, APAF1, YBX3, PRR11, PLRG1, ZC3H12C, TGIF1, TPD52, SERPINH1, MRPL17, BNIP3L, ASNSD1, SEC31A, CLTC, S100A13, WBP11, SYNE1, PTBP1, GSPT1, ZNF618, MGAT5,
ZNF217, LARS2, EHMT1, POLR3C, LRATD2, BMPR2, NUP88, ITGA6, AKAP13, MED14, TFAM, CCN1, SLC44A1, GLIS3, ARL5B, PRRC2C, DIP2B, RBM12, CUX1, CYRIA, ANKRD17, ELK3, ITPR2, DMAC2, CEP192,
ATOSA, STING1, LTBP3, KPNA2, P2RY1, ELF2, SH2B3, KIFBP, FOSL1, SRRM2, PLSCR1, PKHD1L1, KMT2D, ROCK1, LGALSL, PTTG1IP, HNRNPU, COL12A1, TULP4, HECW2, ATP5MC3, G3BP2, ZNF148, CLDN11, STK26,
OLFML2A, LAMTOR5, TICAM1, FNDC3B, YWHAG, PABPC4, COX7B, ZNF451, UFM1, CCPG1, SEL1L3, TRIO, MAP3K7, PPP6R2, SMAD2, LNPK, MGA, USP42, NME2, MATR3, GALNT11, BZW1, UBL4A, NSDHL, ETNK1,
NES, MTHFR, FHL2, TMEM135, ZFAND5, MAL2, HSPA9, PHF19, TAOK1, VAT1, RAB2A, ZKSCAN1, FAM131A, HIP1, TOMM20, CLEC14A, UBR3, USP22, SOD2, LARS1, EHD4, GSK3B, SCYL2, SRI, TPX2,
FOXN2, ECPAS, RASSF8, EMSY, MMP2, CBLL1, PARD6B, NFASC, LASP1, VASH1, ANXA7, NUP133, ARHGAP11A, RGL2, UTRN, CTNNAL1, PDS5B, PSMD1, MAST2, REST, SPATS2L, SORT1, EIF4A3, HIPK2, ZBTB37,
PCNX1, MYO5A, IGF2R, RAB3GAP1, FPGT, COPB2, UBE2N, DOCK4, SLC23A2, MINK1, PHF20L1, ABL1, SLC67A2, MECP2, TEAD1, DSTN, PCNX4, NNMT, PPM1L, ZBTB41, ZGRF1, WDFY1, SH3RF1, ZBTB34, SEC61A1,
USP37, ATN1, WWTR1, TAB2, EIF5, AHR, IARS1, FLRT2, NFE2L1, TBC1D4, LYRM9, PDSS2, HECTD4, CSDE1, DDX3X, UBP1, IPO7, DYRK1A, NAMPT, HIF1A, GBF1, DDOST, NSMAF, MAP3K14, SRSF1,
ACSL3, VOPP1, IGFBP3, MYB, RFC1, IWS1, TBC1D20, ERH, TSG101, PPP2R2A, SCG2, MACF1, RGS1, RFX7, TIA1, STARD7, ENG, DMTN, ITSN2, SERINC3, SDE2, TOR1AIP2, RPL4, THADA, CPXM2,
TMEM245, USP34, FSCN1, AKAP12, SEPTIN7, LRRC32, TRAPPC3, RAP2C, TM9SF3, SPRED1, RIPOR1, BLOC1S5-TXNDC5, ARMCX2, SMC1A, CASP3, PSMD7, TOP1, CDKAL1, FZD4, PPP2CA, ZFR, SLC7A1, KLC4, GOLPH3, THBS1,
DUSP2, TBCK, ODR4, ADAR, IQGAP1, PDLIM5, SZRD1, RGS5, PARVA, SPECC1L, GLUD1, KIAA1549L, POLR1A, ATP9A, CEP126, MAP7D1, PPP1R9B, CHD9, SAMD8, MKI67, PRKACB, MESD, BACE1, SETX, FUT8,
BTN2A2, FSTL1, SMG8, WLS, PCF11, BCLAF1, CKAP4, CCAR1, FLII, TMX4, GHR, NMT2, CCDC50, ITGB8, PGF, DLD, BNIP3, VIRMA, STRN

microRNA: hsa-miR-29a-5p
